Deoxyribonucleotides
Rattus norvegicus, Comparative Toxicogenomics Database, MeSH D003854

Effects on cell and tissue processes:
- [bisphenol A results in increased positive regulation of DNA catabolic process] which results in increased oxidation of Deoxyribonucleotides, in Testis (PMID 35005817)
